Cholesterol synthesis occurs through diverging pathways for different neuronal cell types
Neuronal Lipid Metabolism: Multiple Pathways Driving Functional Outcomes in Health and Disease. Timothy J. Tracey, et al. Front Mol Neurosci. 2018;11:10. PMC5787076, F4

Cholesterol synthesis occurs through diverging pathways for different neuronal cell types. Cholesterol synthesis acts through the mevalonate pathway. Acetyl CoA is converted to 3-hydroxy-3-methylglutaryl CoA (HMG-CoA). HMG CoA is then converted to mevalonate via HMG-CoA reductase, and this is the rate limiting step in cholesterol synthesis. Via a complex series of reactions that involve multiple enzymes and reaction steps, mevalonate is converted to squalene. Squalene is converted to lanosterol in an essential cyclization process. From here, the Kandutsch-Russel pathway, which is favored by neuronal cells, produces cholesterol from lanosterol, while the Bloch pathway synthesizes cholesterol that is favored by glial cells. After cholesterol is synthesized, it can be further metabolized into vitamin D, steroid hormones, or bile acids, or it may be incorporated into cellular membranes.
